# EEF2K (eukaryotic elongation factor 2 kinase)

Organism: Homo sapiens
Source: iPTMnet

Substrates (phosphorylation sites) (2):
- EEF2 (eukaryotic translation elongation factor 2): T54 (HPRD); T57 (HPRD); T59 (HPRD); T57 (neXtProt); T57 (SIGNOR); T59 (SIGNOR); T57 (UniProt); PMID 20068231, 91085562, 17287340, 18212344, 18669648, 18767875, 19651622, 20166139, 8386634, 19413330, 11500363, 12171600 and 5 more
- EEF2K (eukaryotic elongation factor 2 kinase): S366 (neXtProt); S441 (neXtProt); S445 (neXtProt); S474 (neXtProt); S491 (neXtProt); S500 (neXtProt); S78 (neXtProt); T348 (neXtProt); T353 (neXtProt); S445 (SIGNOR); S366 (UniProt); S445 (UniProt); S474 (UniProt); S491 (UniProt); S61 (UniProt); S66 (UniProt); S78 (UniProt); T348 (UniProt); T353 (UniProt); PMID 22216903, 22329831, 22669845, 11500364, 16964243, 17081983, 21112387, 18669648
